maltopentaose
Salmo salar, Comparative Toxicogenomics Database, MeSH C019193

Effects on cell and tissue processes:
- [Chlorpyrifos results in decreased glycogen metabolic process] which results in decreased abundance of maltopentaose, in Hepatocytes (PMID 31536758)
